MNXR164266: nicotinate-nucleotide--dimethylbenzimidazole phosphoribosyltransferase

Reaction: 5-Methoxy-6-methylbenzimidazole + nicotinate beta-D-ribonucleotide = H(+) + nicotinate + 5-methoxy-6-methylbenzimidazole ribotide phosphate
Mass and charge balanced.
EC numbers: 2.4.2.21 (nicotinate-nucleotide--dimethylbenzimidazole phosphoribosyltransferase)

The same reaction in each source database:
- MetaCyc RXN-19301: beta-nicotinate D-ribonucleotide + 5-methoxy-6-methylbenzimidazole => 5-methoxy-6-methylbenzimidazole ribotide phosphate + nicotinate + H+
- ModelSEED rxn42384: Nicotinate ribonucleotide + 5-methoxy-6-methylbenzimidazole = H+ + Niacin + 5-methoxy-6-methylbenzimidazole ribotide phosphate
